Regulated entity: ELMO1
Type: protein
Organism: Homo sapiens
Identifier: Q92556
Protein name: Engulfment and cell motility protein 1

Curated causal relations that act on it:
1. HCK (Tyrosine-protein kinase HCK) up-regulates ELMO1 by phosphorylation at Tyr720 (IPKEPSNyDFVYDCN), Tyr511 (SKLQNLSyTEILKIR), Tyr216 (VLNSHDLyQKVAQEI), Tyr395 (AKHHQDAyIRIVLEN), Tyr18 (AIEWPGAyPKLMEID).
  Evidence (PMID 15952790; Homo sapiens): We previously showed that elmo1 binds directly to the hck sh3 domain and is phosphorylated by hck. In this study, we used mass spectrometry to identify the following sites of elmo1 phosphorylation: tyr 18, tyr 216, tyr 511, tyr 395, and tyr 720. Mutant forms of elmo1 lacking these sites were defective in their ability to promote phagocytosis and migration in fibroblasts.